Relations of Homo sapiens LZTS1 in Comparative Toxicogenomics Database, through Pathway Commons
This database curates links between chemicals and genes. Its gene-to-gene pairs are inferred by rule, often only because both genes are linked to the same chemical, so the cited papers may not show a direct effect.

LZTS1 has its expression controlled by NOG [PMID 27188386].
LZTS1 is affected by 5-aza-2'-deoxycytidine [PMID 23300844]; BKM120 [PMID 36139627]; FR900359 [PMID 37730182]; Lasiocarpine [PMID 32234424]; aflatoxin B1 [PMID 22100608, 30157460, 32234424]; aldehyde [PMID 25014914]; all-trans-retinoic acid [PMID 21934132]; benzo[a]pyrene [PMID 27901495, 32234424]; butanal [PMID 26079696]; calcitriol [PMID 16002434]; cisplatin [PMID 23300844]; dorsomorphin [PMID 27188386]; entinostat [PMID 26272509, 27188386]; fluvastatin [PMID 16996129]; iron dichloride [PMID 35984750]; ivermectin [PMID 32959892]; malathion [PMID 37047231]; mercury dibromide [PMID 27188386]; methylmercury chloride [PMID 28001369]; panobinostat [PMID 26272509, 27188386]; pentanal [PMID 26079696]; phenylmercury acetate [PMID 26272509, 27188386]; propanal [PMID 26079696]; sotorasib [PMID 36139627]; sunitinib [PMID 31533062].
LZTS1 is affected by temozolomide [PMID 31758290]; trametinib [PMID 36139627]; trichostatin A [PMID 24935251, 26272509, 27188386]; tunicamycin [PMID 22378314]; valproic acid [PMID 24383497, 25979313, 26272509, 27188386, 28001369, 29154799]; vorinostat [PMID 26272509, 27188386]; zoledronic acid [PMID 16996129, 24714768].